Curated chemical-gene interactions, Comparative Toxicogenomics Database (part 39 of 110)
Organism: Homo sapiens

- [NOG protein co-treated with entinostat co-treated with the compound co-treated with 4-(5-benzo(1,3)dioxol-5-yl-4-pyridin-2-yl-1H-imidazol-2-yl)benzamide] results in increased expression of GPR143 mRNA (PMID 27188386)
- [NOG protein co-treated with mercuric bromide co-treated with the compound co-treated with 4-(5-benzo(1,3)dioxol-5-yl-4-pyridin-2-yl-1H-imidazol-2-yl)benzamide] results in decreased expression of GPR153 mRNA (PMID 27188386)
- [NOG protein co-treated with Phenylmercuric Acetate co-treated with the compound co-treated with 4-(5-benzo(1,3)dioxol-5-yl-4-pyridin-2-yl-1H-imidazol-2-yl)benzamide] results in decreased expression of GPR153 mRNA (PMID 27188386)
- [NOG protein co-treated with trichostatin A co-treated with the compound co-treated with 4-(5-benzo(1,3)dioxol-5-yl-4-pyridin-2-yl-1H-imidazol-2-yl)benzamide] results in decreased expression of GPR153 mRNA (PMID 27188386)
- [NOG protein co-treated with Valproic Acid co-treated with the compound co-treated with 4-(5-benzo(1,3)dioxol-5-yl-4-pyridin-2-yl-1H-imidazol-2-yl)benzamide] results in decreased expression of GPR153 mRNA (PMID 27188386)
- [NOG protein co-treated with Phenylmercuric Acetate co-treated with the compound co-treated with 4-(5-benzo(1,3)dioxol-5-yl-4-pyridin-2-yl-1H-imidazol-2-yl)benzamide] results in increased expression of GPR155 mRNA (PMID 27188386)
- [NOG protein co-treated with Valproic Acid co-treated with the compound co-treated with 4-(5-benzo(1,3)dioxol-5-yl-4-pyridin-2-yl-1H-imidazol-2-yl)benzamide] results in increased expression of GPR155 mRNA (PMID 27188386)
- [NOG protein co-treated with Valproic Acid co-treated with the compound co-treated with 4-(5-benzo(1,3)dioxol-5-yl-4-pyridin-2-yl-1H-imidazol-2-yl)benzamide] results in increased expression of GPR158 mRNA (PMID 27188386)
- [NOG protein co-treated with entinostat co-treated with the compound co-treated with 4-(5-benzo(1,3)dioxol-5-yl-4-pyridin-2-yl-1H-imidazol-2-yl)benzamide] results in increased expression of GPR160 mRNA (PMID 27188386)
- [NOG protein co-treated with Valproic Acid co-treated with the compound co-treated with 4-(5-benzo(1,3)dioxol-5-yl-4-pyridin-2-yl-1H-imidazol-2-yl)benzamide] results in increased expression of GPR160 mRNA (PMID 27188386)
- [NOG protein co-treated with entinostat co-treated with the compound co-treated with 4-(5-benzo(1,3)dioxol-5-yl-4-pyridin-2-yl-1H-imidazol-2-yl)benzamide] results in decreased expression of GPR161 mRNA (PMID 27188386)
- [NOG protein co-treated with trichostatin A co-treated with the compound co-treated with 4-(5-benzo(1,3)dioxol-5-yl-4-pyridin-2-yl-1H-imidazol-2-yl)benzamide] results in decreased expression of GPR161 mRNA (PMID 27188386)
- [NOG protein co-treated with entinostat co-treated with the compound co-treated with 4-(5-benzo(1,3)dioxol-5-yl-4-pyridin-2-yl-1H-imidazol-2-yl)benzamide] results in decreased expression of GPR173 mRNA (PMID 27188386)
- [NOG protein co-treated with Panobinostat co-treated with the compound co-treated with 4-(5-benzo(1,3)dioxol-5-yl-4-pyridin-2-yl-1H-imidazol-2-yl)benzamide] results in decreased expression of GPR173 mRNA (PMID 27188386)
- [NOG protein co-treated with Phenylmercuric Acetate co-treated with the compound co-treated with 4-(5-benzo(1,3)dioxol-5-yl-4-pyridin-2-yl-1H-imidazol-2-yl)benzamide] results in decreased expression of GPR173 mRNA (PMID 27188386)
- [NOG protein co-treated with Phenylmercuric Acetate co-treated with the compound co-treated with 4-(5-benzo(1,3)dioxol-5-yl-4-pyridin-2-yl-1H-imidazol-2-yl)benzamide] results in decreased expression of GPR176 mRNA (PMID 27188386)
- [NOG protein co-treated with Phenylmercuric Acetate co-treated with the compound co-treated with 4-(5-benzo(1,3)dioxol-5-yl-4-pyridin-2-yl-1H-imidazol-2-yl)benzamide] results in decreased expression of GPR180 mRNA (PMID 27188386)
- [NOG protein co-treated with Phenylmercuric Acetate co-treated with the compound co-treated with 4-(5-benzo(1,3)dioxol-5-yl-4-pyridin-2-yl-1H-imidazol-2-yl)benzamide] results in decreased expression of GPR19 mRNA (PMID 27188386)
- [NOG protein co-treated with trichostatin A co-treated with the compound co-treated with 4-(5-benzo(1,3)dioxol-5-yl-4-pyridin-2-yl-1H-imidazol-2-yl)benzamide] results in decreased expression of GPR19 mRNA (PMID 27188386)
- [NOG protein co-treated with mercuric bromide co-treated with the compound co-treated with 4-(5-benzo(1,3)dioxol-5-yl-4-pyridin-2-yl-1H-imidazol-2-yl)benzamide] results in decreased expression of GPR27 mRNA (PMID 27188386)
- [NOG protein co-treated with Panobinostat co-treated with the compound co-treated with 4-(5-benzo(1,3)dioxol-5-yl-4-pyridin-2-yl-1H-imidazol-2-yl)benzamide] results in decreased expression of GPR27 mRNA (PMID 27188386)
- [NOG protein co-treated with Phenylmercuric Acetate co-treated with the compound co-treated with 4-(5-benzo(1,3)dioxol-5-yl-4-pyridin-2-yl-1H-imidazol-2-yl)benzamide] results in decreased expression of GPR27 mRNA (PMID 27188386)
- [NOG protein co-treated with trichostatin A co-treated with the compound co-treated with 4-(5-benzo(1,3)dioxol-5-yl-4-pyridin-2-yl-1H-imidazol-2-yl)benzamide] results in decreased expression of GPR27 mRNA (PMID 27188386)
- [NOG protein co-treated with Valproic Acid co-treated with the compound co-treated with 4-(5-benzo(1,3)dioxol-5-yl-4-pyridin-2-yl-1H-imidazol-2-yl)benzamide] results in decreased expression of GPR27 mRNA (PMID 27188386)
- [NOG protein co-treated with mercuric bromide co-treated with the compound co-treated with 4-(5-benzo(1,3)dioxol-5-yl-4-pyridin-2-yl-1H-imidazol-2-yl)benzamide] results in increased expression of GPR37 mRNA (PMID 27188386)
- [NOG protein co-treated with Panobinostat co-treated with the compound co-treated with 4-(5-benzo(1,3)dioxol-5-yl-4-pyridin-2-yl-1H-imidazol-2-yl)benzamide] results in increased expression of GPR37 mRNA (PMID 27188386)
- [NOG protein co-treated with Phenylmercuric Acetate co-treated with the compound co-treated with 4-(5-benzo(1,3)dioxol-5-yl-4-pyridin-2-yl-1H-imidazol-2-yl)benzamide] results in increased expression of GPR37 mRNA (PMID 27188386)
- [NOG protein co-treated with trichostatin A co-treated with the compound co-treated with 4-(5-benzo(1,3)dioxol-5-yl-4-pyridin-2-yl-1H-imidazol-2-yl)benzamide] results in increased expression of GPR37 mRNA (PMID 27188386)
- [NOG protein co-treated with Valproic Acid co-treated with the compound co-treated with 4-(5-benzo(1,3)dioxol-5-yl-4-pyridin-2-yl-1H-imidazol-2-yl)benzamide] results in increased expression of GPR37 mRNA (PMID 27188386)
- [NOG protein co-treated with mercuric bromide co-treated with the compound co-treated with 4-(5-benzo(1,3)dioxol-5-yl-4-pyridin-2-yl-1H-imidazol-2-yl)benzamide] results in increased expression of GPR39 mRNA (PMID 27188386)
- [NOG protein co-treated with Phenylmercuric Acetate co-treated with the compound co-treated with 4-(5-benzo(1,3)dioxol-5-yl-4-pyridin-2-yl-1H-imidazol-2-yl)benzamide] results in increased expression of GPR39 mRNA (PMID 27188386)
- [NOG protein co-treated with Phenylmercuric Acetate co-treated with the compound co-treated with 4-(5-benzo(1,3)dioxol-5-yl-4-pyridin-2-yl-1H-imidazol-2-yl)benzamide] results in decreased expression of GPR63 mRNA (PMID 27188386)
- [NOG protein co-treated with Valproic Acid co-treated with the compound co-treated with 4-(5-benzo(1,3)dioxol-5-yl-4-pyridin-2-yl-1H-imidazol-2-yl)benzamide] results in increased expression of GPR85 mRNA (PMID 27188386)
- [NOG protein co-treated with mercuric bromide co-treated with the compound co-treated with 4-(5-benzo(1,3)dioxol-5-yl-4-pyridin-2-yl-1H-imidazol-2-yl)benzamide] results in increased expression of GPR87 mRNA (PMID 27188386)
- [NOG protein co-treated with Phenylmercuric Acetate co-treated with the compound co-treated with 4-(5-benzo(1,3)dioxol-5-yl-4-pyridin-2-yl-1H-imidazol-2-yl)benzamide] results in increased expression of GPR87 mRNA (PMID 27188386)
- [NOG protein co-treated with Phenylmercuric Acetate co-treated with the compound co-treated with 4-(5-benzo(1,3)dioxol-5-yl-4-pyridin-2-yl-1H-imidazol-2-yl)benzamide] results in decreased expression of GPRASP1 mRNA (PMID 27188386)
- [NOG protein co-treated with Phenylmercuric Acetate co-treated with the compound co-treated with 4-(5-benzo(1,3)dioxol-5-yl-4-pyridin-2-yl-1H-imidazol-2-yl)benzamide] results in decreased expression of GPRASP2 mRNA (PMID 27188386)
- [NOG protein co-treated with trichostatin A co-treated with the compound co-treated with 4-(5-benzo(1,3)dioxol-5-yl-4-pyridin-2-yl-1H-imidazol-2-yl)benzamide] results in decreased expression of GPRASP2 mRNA (PMID 27188386)
- [NOG protein co-treated with Phenylmercuric Acetate co-treated with the compound co-treated with 4-(5-benzo(1,3)dioxol-5-yl-4-pyridin-2-yl-1H-imidazol-2-yl)benzamide] results in decreased expression of GPRASP3 mRNA (PMID 27188386)
- [NOG protein co-treated with Valproic Acid co-treated with the compound co-treated with 4-(5-benzo(1,3)dioxol-5-yl-4-pyridin-2-yl-1H-imidazol-2-yl)benzamide] results in decreased expression of GPRASP3 mRNA (PMID 27188386)
- [NOG protein co-treated with mercuric bromide co-treated with the compound co-treated with 4-(5-benzo(1,3)dioxol-5-yl-4-pyridin-2-yl-1H-imidazol-2-yl)benzamide] results in increased expression of GPRC5A mRNA (PMID 27188386)
- [NOG protein co-treated with Phenylmercuric Acetate co-treated with the compound co-treated with 4-(5-benzo(1,3)dioxol-5-yl-4-pyridin-2-yl-1H-imidazol-2-yl)benzamide] results in increased expression of GPRC5A mRNA (PMID 27188386)
- [NOG protein co-treated with Phenylmercuric Acetate co-treated with the compound co-treated with 4-(5-benzo(1,3)dioxol-5-yl-4-pyridin-2-yl-1H-imidazol-2-yl)benzamide] results in decreased expression of GPRC5B mRNA (PMID 27188386)
- [NOG protein co-treated with trichostatin A co-treated with the compound co-treated with 4-(5-benzo(1,3)dioxol-5-yl-4-pyridin-2-yl-1H-imidazol-2-yl)benzamide] results in decreased expression of GPRC5B mRNA (PMID 27188386)
- [NOG protein co-treated with Vorinostat co-treated with the compound co-treated with 4-(5-benzo(1,3)dioxol-5-yl-4-pyridin-2-yl-1H-imidazol-2-yl)benzamide] results in decreased expression of GPRC5B mRNA (PMID 27188386)
- [NOG protein co-treated with Valproic Acid co-treated with the compound co-treated with 4-(5-benzo(1,3)dioxol-5-yl-4-pyridin-2-yl-1H-imidazol-2-yl)benzamide] results in decreased expression of GPSM1 mRNA (PMID 27188386)
- [NOG protein co-treated with p-Chloromercuribenzoic Acid co-treated with the compound co-treated with 4-(5-benzo(1,3)dioxol-5-yl-4-pyridin-2-yl-1H-imidazol-2-yl)benzamide] results in decreased expression of GPX1 mRNA (PMID 27188386)
- [NOG protein co-treated with mercuric bromide co-treated with the compound co-treated with 4-(5-benzo(1,3)dioxol-5-yl-4-pyridin-2-yl-1H-imidazol-2-yl)benzamide] results in increased expression of GPX3 mRNA (PMID 27188386)
- [NOG protein co-treated with Phenylmercuric Acetate co-treated with the compound co-treated with 4-(5-benzo(1,3)dioxol-5-yl-4-pyridin-2-yl-1H-imidazol-2-yl)benzamide] results in increased expression of GPX3 mRNA (PMID 27188386)
- [NOG protein co-treated with Valproic Acid co-treated with the compound co-treated with 4-(5-benzo(1,3)dioxol-5-yl-4-pyridin-2-yl-1H-imidazol-2-yl)benzamide] results in increased expression of GPX3 mRNA (PMID 27188386)
- [NOG protein co-treated with Phenylmercuric Acetate co-treated with the compound co-treated with 4-(5-benzo(1,3)dioxol-5-yl-4-pyridin-2-yl-1H-imidazol-2-yl)benzamide] results in decreased expression of GPX7 mRNA (PMID 27188386)
- [NOG protein co-treated with Valproic Acid co-treated with the compound co-treated with 4-(5-benzo(1,3)dioxol-5-yl-4-pyridin-2-yl-1H-imidazol-2-yl)benzamide] results in decreased expression of GPX7 mRNA (PMID 27188386)
- [NOG protein co-treated with mercuric bromide co-treated with the compound co-treated with 4-(5-benzo(1,3)dioxol-5-yl-4-pyridin-2-yl-1H-imidazol-2-yl)benzamide] results in decreased expression of GRAMD1C mRNA (PMID 27188386)
- [NOG protein co-treated with p-Chloromercuribenzoic Acid co-treated with the compound co-treated with 4-(5-benzo(1,3)dioxol-5-yl-4-pyridin-2-yl-1H-imidazol-2-yl)benzamide] results in decreased expression of GRAMD1C mRNA (PMID 27188386)
- [NOG protein co-treated with Phenylmercuric Acetate co-treated with the compound co-treated with 4-(5-benzo(1,3)dioxol-5-yl-4-pyridin-2-yl-1H-imidazol-2-yl)benzamide] results in decreased expression of GRAMD1C mRNA (PMID 27188386)
- [NOG protein co-treated with Phenylmercuric Acetate co-treated with the compound co-treated with 4-(5-benzo(1,3)dioxol-5-yl-4-pyridin-2-yl-1H-imidazol-2-yl)benzamide] results in increased expression of GRAMD2B mRNA (PMID 27188386)
- [NOG protein co-treated with entinostat co-treated with the compound co-treated with 4-(5-benzo(1,3)dioxol-5-yl-4-pyridin-2-yl-1H-imidazol-2-yl)benzamide] results in increased expression of GRB14 mRNA (PMID 27188386)
- [NOG protein co-treated with Valproic Acid co-treated with the compound co-treated with 4-(5-benzo(1,3)dioxol-5-yl-4-pyridin-2-yl-1H-imidazol-2-yl)benzamide] results in increased expression of GRB14 mRNA (PMID 27188386)
- [NOG protein co-treated with Valproic Acid co-treated with the compound co-treated with 4-(5-benzo(1,3)dioxol-5-yl-4-pyridin-2-yl-1H-imidazol-2-yl)benzamide] results in decreased expression of GREB1 mRNA (PMID 27188386)
- [NOG protein co-treated with Valproic Acid co-treated with the compound co-treated with 4-(5-benzo(1,3)dioxol-5-yl-4-pyridin-2-yl-1H-imidazol-2-yl)benzamide] results in decreased expression of GREB1L mRNA (PMID 27188386)
- [NOG protein co-treated with belinostat co-treated with the compound co-treated with 4-(5-benzo(1,3)dioxol-5-yl-4-pyridin-2-yl-1H-imidazol-2-yl)benzamide] results in increased expression of GREM1 mRNA (PMID 27188386)
- [NOG protein co-treated with mercuric bromide co-treated with the compound co-treated with 4-(5-benzo(1,3)dioxol-5-yl-4-pyridin-2-yl-1H-imidazol-2-yl)benzamide] results in increased expression of GREM1 mRNA (PMID 27188386)
- [NOG protein co-treated with methylmercuric chloride co-treated with the compound co-treated with 4-(5-benzo(1,3)dioxol-5-yl-4-pyridin-2-yl-1H-imidazol-2-yl)benzamide] results in increased expression of GREM1 mRNA (PMID 27188386)
- [NOG protein co-treated with Panobinostat co-treated with the compound co-treated with 4-(5-benzo(1,3)dioxol-5-yl-4-pyridin-2-yl-1H-imidazol-2-yl)benzamide] results in increased expression of GREM1 mRNA (PMID 27188386)
- [NOG protein co-treated with p-Chloromercuribenzoic Acid co-treated with the compound co-treated with 4-(5-benzo(1,3)dioxol-5-yl-4-pyridin-2-yl-1H-imidazol-2-yl)benzamide] results in increased expression of GREM1 mRNA (PMID 27188386)
- [NOG protein co-treated with Phenylmercuric Acetate co-treated with the compound co-treated with 4-(5-benzo(1,3)dioxol-5-yl-4-pyridin-2-yl-1H-imidazol-2-yl)benzamide] results in increased expression of GREM1 mRNA (PMID 27188386)
- [NOG protein co-treated with trichostatin A co-treated with the compound co-treated with 4-(5-benzo(1,3)dioxol-5-yl-4-pyridin-2-yl-1H-imidazol-2-yl)benzamide] results in increased expression of GREM1 mRNA (PMID 27188386)
- [NOG protein co-treated with Valproic Acid co-treated with the compound co-treated with 4-(5-benzo(1,3)dioxol-5-yl-4-pyridin-2-yl-1H-imidazol-2-yl)benzamide] results in increased expression of GREM1 mRNA (PMID 27188386)
- [NOG protein co-treated with Vorinostat co-treated with the compound co-treated with 4-(5-benzo(1,3)dioxol-5-yl-4-pyridin-2-yl-1H-imidazol-2-yl)benzamide] results in increased expression of GREM1 mRNA (PMID 27188386)
- [NOG protein co-treated with mercuric bromide co-treated with the compound co-treated with 4-(5-benzo(1,3)dioxol-5-yl-4-pyridin-2-yl-1H-imidazol-2-yl)benzamide] results in increased expression of GRHL1 mRNA (PMID 27188386)
- [NOG protein co-treated with Panobinostat co-treated with the compound co-treated with 4-(5-benzo(1,3)dioxol-5-yl-4-pyridin-2-yl-1H-imidazol-2-yl)benzamide] results in increased expression of GRHL1 mRNA (PMID 27188386)
- [NOG protein co-treated with mercuric bromide co-treated with the compound co-treated with 4-(5-benzo(1,3)dioxol-5-yl-4-pyridin-2-yl-1H-imidazol-2-yl)benzamide] results in increased expression of GRHL2 mRNA (PMID 27188386)
- [NOG protein co-treated with Panobinostat co-treated with the compound co-treated with 4-(5-benzo(1,3)dioxol-5-yl-4-pyridin-2-yl-1H-imidazol-2-yl)benzamide] results in increased expression of GRHL2 mRNA (PMID 27188386)
- [NOG protein co-treated with Phenylmercuric Acetate co-treated with the compound co-treated with 4-(5-benzo(1,3)dioxol-5-yl-4-pyridin-2-yl-1H-imidazol-2-yl)benzamide] results in increased expression of GRHL2 mRNA (PMID 27188386)
- [NOG protein co-treated with trichostatin A co-treated with the compound co-treated with 4-(5-benzo(1,3)dioxol-5-yl-4-pyridin-2-yl-1H-imidazol-2-yl)benzamide] results in increased expression of GRHL2 mRNA (PMID 27188386)
- [NOG protein co-treated with Valproic Acid co-treated with the compound co-treated with 4-(5-benzo(1,3)dioxol-5-yl-4-pyridin-2-yl-1H-imidazol-2-yl)benzamide] results in increased expression of GRHL2 mRNA (PMID 27188386)
- [NOG protein co-treated with belinostat co-treated with the compound co-treated with 4-(5-benzo(1,3)dioxol-5-yl-4-pyridin-2-yl-1H-imidazol-2-yl)benzamide] results in increased expression of GRHL3 mRNA (PMID 27188386)
- [NOG protein co-treated with mercuric bromide co-treated with the compound co-treated with 4-(5-benzo(1,3)dioxol-5-yl-4-pyridin-2-yl-1H-imidazol-2-yl)benzamide] results in increased expression of GRHL3 mRNA (PMID 27188386)
- [NOG protein co-treated with Panobinostat co-treated with the compound co-treated with 4-(5-benzo(1,3)dioxol-5-yl-4-pyridin-2-yl-1H-imidazol-2-yl)benzamide] results in increased expression of GRHL3 mRNA (PMID 27188386)
- [NOG protein co-treated with p-Chloromercuribenzoic Acid co-treated with the compound co-treated with 4-(5-benzo(1,3)dioxol-5-yl-4-pyridin-2-yl-1H-imidazol-2-yl)benzamide] results in increased expression of GRHL3 mRNA (PMID 27188386)
- [NOG protein co-treated with Phenylmercuric Acetate co-treated with the compound co-treated with 4-(5-benzo(1,3)dioxol-5-yl-4-pyridin-2-yl-1H-imidazol-2-yl)benzamide] results in increased expression of GRHL3 mRNA (PMID 27188386)
- [NOG protein co-treated with trichostatin A co-treated with the compound co-treated with 4-(5-benzo(1,3)dioxol-5-yl-4-pyridin-2-yl-1H-imidazol-2-yl)benzamide] results in increased expression of GRHL3 mRNA (PMID 27188386)
- [NOG protein co-treated with Valproic Acid co-treated with the compound co-treated with 4-(5-benzo(1,3)dioxol-5-yl-4-pyridin-2-yl-1H-imidazol-2-yl)benzamide] results in increased expression of GRHL3 mRNA (PMID 27188386)
- [NOG protein co-treated with Vorinostat co-treated with the compound co-treated with 4-(5-benzo(1,3)dioxol-5-yl-4-pyridin-2-yl-1H-imidazol-2-yl)benzamide] results in increased expression of GRHL3 mRNA (PMID 27188386)
- [NOG protein co-treated with entinostat co-treated with the compound co-treated with 4-(5-benzo(1,3)dioxol-5-yl-4-pyridin-2-yl-1H-imidazol-2-yl)benzamide] results in decreased expression of GRIA1 mRNA (PMID 27188386)
- [NOG protein co-treated with Panobinostat co-treated with the compound co-treated with 4-(5-benzo(1,3)dioxol-5-yl-4-pyridin-2-yl-1H-imidazol-2-yl)benzamide] results in decreased expression of GRIA1 mRNA (PMID 27188386)
- [NOG protein co-treated with trichostatin A co-treated with the compound co-treated with 4-(5-benzo(1,3)dioxol-5-yl-4-pyridin-2-yl-1H-imidazol-2-yl)benzamide] results in decreased expression of GRIA1 mRNA (PMID 27188386)
- [NOG protein co-treated with trichostatin A co-treated with the compound co-treated with 4-(5-benzo(1,3)dioxol-5-yl-4-pyridin-2-yl-1H-imidazol-2-yl)benzamide] results in increased expression of GRIA2 mRNA (PMID 27188386)
- [NOG protein co-treated with Vorinostat co-treated with the compound co-treated with 4-(5-benzo(1,3)dioxol-5-yl-4-pyridin-2-yl-1H-imidazol-2-yl)benzamide] results in increased expression of GRIA2 mRNA (PMID 27188386)
- [NOG protein co-treated with mercuric bromide co-treated with the compound co-treated with 4-(5-benzo(1,3)dioxol-5-yl-4-pyridin-2-yl-1H-imidazol-2-yl)benzamide] results in decreased expression of GRIA3 mRNA (PMID 27188386)
- [NOG protein co-treated with Panobinostat co-treated with the compound co-treated with 4-(5-benzo(1,3)dioxol-5-yl-4-pyridin-2-yl-1H-imidazol-2-yl)benzamide] results in decreased expression of GRIA3 mRNA (PMID 27188386)
- [NOG protein co-treated with p-Chloromercuribenzoic Acid co-treated with the compound co-treated with 4-(5-benzo(1,3)dioxol-5-yl-4-pyridin-2-yl-1H-imidazol-2-yl)benzamide] results in decreased expression of GRIA3 mRNA (PMID 27188386)
- [NOG protein co-treated with Phenylmercuric Acetate co-treated with the compound co-treated with 4-(5-benzo(1,3)dioxol-5-yl-4-pyridin-2-yl-1H-imidazol-2-yl)benzamide] results in decreased expression of GRIA3 mRNA (PMID 27188386)
- [NOG protein co-treated with Vorinostat co-treated with the compound co-treated with 4-(5-benzo(1,3)dioxol-5-yl-4-pyridin-2-yl-1H-imidazol-2-yl)benzamide] results in increased expression of GRIA4 mRNA (PMID 27188386)
- [NOG protein co-treated with Panobinostat co-treated with the compound co-treated with 4-(5-benzo(1,3)dioxol-5-yl-4-pyridin-2-yl-1H-imidazol-2-yl)benzamide] results in decreased expression of GRIK3 mRNA (PMID 27188386)
- [NOG protein co-treated with trichostatin A co-treated with the compound co-treated with 4-(5-benzo(1,3)dioxol-5-yl-4-pyridin-2-yl-1H-imidazol-2-yl)benzamide] results in decreased expression of GRIK3 mRNA (PMID 27188386)
- [NOG protein co-treated with Valproic Acid co-treated with the compound co-treated with 4-(5-benzo(1,3)dioxol-5-yl-4-pyridin-2-yl-1H-imidazol-2-yl)benzamide] results in decreased expression of GRIK3 mRNA (PMID 27188386)
- [NOG protein co-treated with Vorinostat co-treated with the compound co-treated with 4-(5-benzo(1,3)dioxol-5-yl-4-pyridin-2-yl-1H-imidazol-2-yl)benzamide] results in decreased expression of GRIK3 mRNA (PMID 27188386)
- [NOG protein co-treated with entinostat co-treated with the compound co-treated with 4-(5-benzo(1,3)dioxol-5-yl-4-pyridin-2-yl-1H-imidazol-2-yl)benzamide] results in increased expression of GRIN2A mRNA (PMID 27188386)
- [NOG protein co-treated with mercuric bromide co-treated with the compound co-treated with 4-(5-benzo(1,3)dioxol-5-yl-4-pyridin-2-yl-1H-imidazol-2-yl)benzamide] results in decreased expression of GRIN2A mRNA (PMID 27188386)
- [NOG protein co-treated with Panobinostat co-treated with the compound co-treated with 4-(5-benzo(1,3)dioxol-5-yl-4-pyridin-2-yl-1H-imidazol-2-yl)benzamide] results in decreased expression of GRIN2A mRNA (PMID 27188386)
- [NOG protein co-treated with p-Chloromercuribenzoic Acid co-treated with the compound co-treated with 4-(5-benzo(1,3)dioxol-5-yl-4-pyridin-2-yl-1H-imidazol-2-yl)benzamide] results in decreased expression of GRIN2A mRNA (PMID 27188386)
- [NOG protein co-treated with Phenylmercuric Acetate co-treated with the compound co-treated with 4-(5-benzo(1,3)dioxol-5-yl-4-pyridin-2-yl-1H-imidazol-2-yl)benzamide] results in decreased expression of GRIN2A mRNA (PMID 27188386)
- [NOG protein co-treated with Valproic Acid co-treated with the compound co-treated with 4-(5-benzo(1,3)dioxol-5-yl-4-pyridin-2-yl-1H-imidazol-2-yl)benzamide] results in decreased expression of GRINA mRNA (PMID 27188386)
- [NOG protein co-treated with Valproic Acid co-treated with the compound co-treated with 4-(5-benzo(1,3)dioxol-5-yl-4-pyridin-2-yl-1H-imidazol-2-yl)benzamide] results in increased expression of GRK3 mRNA (PMID 27188386)
- [NOG protein co-treated with Valproic Acid co-treated with the compound co-treated with 4-(5-benzo(1,3)dioxol-5-yl-4-pyridin-2-yl-1H-imidazol-2-yl)benzamide] results in increased expression of GRK5 mRNA (PMID 27188386)
- [NOG protein co-treated with entinostat co-treated with the compound co-treated with 4-(5-benzo(1,3)dioxol-5-yl-4-pyridin-2-yl-1H-imidazol-2-yl)benzamide] results in increased expression of GRK6 mRNA (PMID 27188386)
- [NOG protein co-treated with Panobinostat co-treated with the compound co-treated with 4-(5-benzo(1,3)dioxol-5-yl-4-pyridin-2-yl-1H-imidazol-2-yl)benzamide] results in decreased expression of GRM3 mRNA (PMID 27188386)
- [NOG protein co-treated with p-Chloromercuribenzoic Acid co-treated with the compound co-treated with 4-(5-benzo(1,3)dioxol-5-yl-4-pyridin-2-yl-1H-imidazol-2-yl)benzamide] results in decreased expression of GRM3 mRNA (PMID 27188386)
- [NOG protein co-treated with Phenylmercuric Acetate co-treated with the compound co-treated with 4-(5-benzo(1,3)dioxol-5-yl-4-pyridin-2-yl-1H-imidazol-2-yl)benzamide] results in decreased expression of GRM3 mRNA (PMID 27188386)
- [NOG protein co-treated with trichostatin A co-treated with the compound co-treated with 4-(5-benzo(1,3)dioxol-5-yl-4-pyridin-2-yl-1H-imidazol-2-yl)benzamide] results in decreased expression of GRM3 mRNA (PMID 27188386)
- [NOG protein co-treated with Valproic Acid co-treated with the compound co-treated with 4-(5-benzo(1,3)dioxol-5-yl-4-pyridin-2-yl-1H-imidazol-2-yl)benzamide] results in decreased expression of GRM3 mRNA (PMID 27188386)
- [NOG protein co-treated with Vorinostat co-treated with the compound co-treated with 4-(5-benzo(1,3)dioxol-5-yl-4-pyridin-2-yl-1H-imidazol-2-yl)benzamide] results in decreased expression of GRM3 mRNA (PMID 27188386)
- [NOG protein co-treated with entinostat co-treated with the compound co-treated with 4-(5-benzo(1,3)dioxol-5-yl-4-pyridin-2-yl-1H-imidazol-2-yl)benzamide] results in decreased expression of GRP mRNA (PMID 27188386)
- [NOG protein co-treated with Valproic Acid co-treated with the compound co-treated with 4-(5-benzo(1,3)dioxol-5-yl-4-pyridin-2-yl-1H-imidazol-2-yl)benzamide] results in decreased expression of GRP mRNA (PMID 27188386)
- [NOG protein co-treated with Phenylmercuric Acetate co-treated with the compound co-treated with 4-(5-benzo(1,3)dioxol-5-yl-4-pyridin-2-yl-1H-imidazol-2-yl)benzamide] results in decreased expression of GRSF1 mRNA (PMID 27188386)
- [NOG protein co-treated with Valproic Acid co-treated with the compound co-treated with 4-(5-benzo(1,3)dioxol-5-yl-4-pyridin-2-yl-1H-imidazol-2-yl)benzamide] results in decreased expression of GSAP mRNA (PMID 27188386)
- [NOG protein co-treated with Vorinostat co-treated with the compound co-treated with 4-(5-benzo(1,3)dioxol-5-yl-4-pyridin-2-yl-1H-imidazol-2-yl)benzamide] results in decreased expression of GSAP mRNA (PMID 27188386)
- [NOG protein co-treated with entinostat co-treated with the compound co-treated with 4-(5-benzo(1,3)dioxol-5-yl-4-pyridin-2-yl-1H-imidazol-2-yl)benzamide] results in decreased expression of GSDME mRNA (PMID 27188386)
- [NOG protein co-treated with trichostatin A co-treated with the compound co-treated with 4-(5-benzo(1,3)dioxol-5-yl-4-pyridin-2-yl-1H-imidazol-2-yl)benzamide] results in decreased expression of GSDME mRNA (PMID 27188386)
- [NOG protein co-treated with entinostat co-treated with the compound co-treated with 4-(5-benzo(1,3)dioxol-5-yl-4-pyridin-2-yl-1H-imidazol-2-yl)benzamide] results in increased expression of GSE1 mRNA (PMID 27188386)
- [NOG protein co-treated with methylmercuric chloride co-treated with the compound co-treated with 4-(5-benzo(1,3)dioxol-5-yl-4-pyridin-2-yl-1H-imidazol-2-yl)benzamide] results in increased expression of GSE1 mRNA (PMID 27188386)
- [NOG protein co-treated with belinostat co-treated with the compound co-treated with 4-(5-benzo(1,3)dioxol-5-yl-4-pyridin-2-yl-1H-imidazol-2-yl)benzamide] results in decreased expression of GSEC mRNA (PMID 27188386)
- [NOG protein co-treated with entinostat co-treated with the compound co-treated with 4-(5-benzo(1,3)dioxol-5-yl-4-pyridin-2-yl-1H-imidazol-2-yl)benzamide] results in decreased expression of GSEC mRNA (PMID 27188386)
- [NOG protein co-treated with Panobinostat co-treated with the compound co-treated with 4-(5-benzo(1,3)dioxol-5-yl-4-pyridin-2-yl-1H-imidazol-2-yl)benzamide] results in decreased expression of GSEC mRNA (PMID 27188386)
- [NOG protein co-treated with Valproic Acid co-treated with the compound co-treated with 4-(5-benzo(1,3)dioxol-5-yl-4-pyridin-2-yl-1H-imidazol-2-yl)benzamide] results in decreased expression of GSEC mRNA (PMID 27188386)
- the compound inhibits the reaction [ginsenoside Rg2 results in increased phosphorylation of GSK3B protein] (PMID 22062806)
- the compound inhibits the reaction [Resveratrol results in decreased activity of GSK3B protein] (PMID 19620254)
- the compound inhibits the reaction [Resveratrol results in increased phosphorylation of GSK3B protein] (PMID 19620254)
- the compound inhibits the reaction [sodium arsenite results in increased phosphorylation of GSK3B protein] (PMID 38734222)
- [NOG protein co-treated with entinostat co-treated with the compound co-treated with 4-(5-benzo(1,3)dioxol-5-yl-4-pyridin-2-yl-1H-imidazol-2-yl)benzamide] results in decreased expression of GSK3B mRNA (PMID 27188386)
- [NOG protein co-treated with Valproic Acid co-treated with the compound co-treated with 4-(5-benzo(1,3)dioxol-5-yl-4-pyridin-2-yl-1H-imidazol-2-yl)benzamide] results in decreased expression of GSK3B mRNA (PMID 27188386)
- [NOG protein co-treated with trichostatin A co-treated with the compound co-treated with 4-(5-benzo(1,3)dioxol-5-yl-4-pyridin-2-yl-1H-imidazol-2-yl)benzamide] results in increased expression of GSN mRNA (PMID 27188386)
- [NOG protein co-treated with Valproic Acid co-treated with the compound co-treated with 4-(5-benzo(1,3)dioxol-5-yl-4-pyridin-2-yl-1H-imidazol-2-yl)benzamide] results in increased expression of GSN mRNA (PMID 27188386)
- [NOG protein co-treated with methylmercuric chloride co-treated with the compound co-treated with 4-(5-benzo(1,3)dioxol-5-yl-4-pyridin-2-yl-1H-imidazol-2-yl)benzamide] results in increased expression of GSPT1 mRNA (PMID 27188386)

Compound: dorsomorphin (MeSH C516138)
